E 4031
organism not stated, Comparative Toxicogenomics Database, MeSH C063968

E 4031 results in decreased activity of protein:
- KCNH2 (PMID 22198052)
